Curated chemical-gene interactions, Comparative Toxicogenomics Database
Organism: organism not stated

Interactions in context:
- the compound promotes the reaction [NR1H4 protein binds to NCOA1 protein] (PMID 15307955)
- the compound binds to and results in increased activity of NR1H4 protein (PMID 16357303)

Effects on cell and tissue processes:
- the compound results in increased apoptotic process, in Cell Line, Tumor (PMID 9770722)
- the compound inhibits the reaction [Alprostadil results in decreased cell population proliferation], in Dermis, Fibroblasts (PMID 16687473)
- the compound results in decreased cell population proliferation, in Dermis, Fibroblasts (PMID 16687473)
- [the compound results in increased abundance of Dinoprostone] which results in decreased cell population proliferation, in Dermis, Fibroblasts (PMID 16687473)
- [the compound results in increased expression of PTGS2 protein] which results in decreased cell population proliferation, in Dermis, Fibroblasts (PMID 16687473)
- Dexamethasone inhibits the reaction [[the compound results in increased abundance of Dinoprostone] which results in decreased cell population proliferation], in Dermis, Fibroblasts (PMID 16687473)
- Dexamethasone inhibits the reaction [[the compound results in increased expression of PTGS2 protein] which results in decreased cell population proliferation], in Dermis, Fibroblasts (PMID 16687473)
- Indomethacin inhibits the reaction [[the compound results in increased abundance of Dinoprostone] which results in decreased cell population proliferation], in Dermis, Fibroblasts (PMID 16687473)
- Indomethacin inhibits the reaction [[the compound results in increased expression of PTGS2 protein] which results in decreased cell population proliferation], in Dermis, Fibroblasts (PMID 16687473)
- PTGS2 protein promotes the reaction [the compound results in decreased cell population proliferation], in Dermis, Fibroblasts (PMID 16687473)

Compound: Chenodeoxycholic Acid (MeSH D002635)
